A lipid-related gene of Drosophila melanogaster (LIPID MAPS Proteome Database).

Function: Activator of apoptosis, as well as grim and W, that acts on the effector, Dredd. {ECO:0000269 PubMed:8171319, ECO:0000269 PubMed:9740659}.
GO function: phospholipid binding (IDA); protein homodimerization activity (IDA); ubiquitin protein ligase binding (IPI)
GO process: apoptotic process (IDA); apoptotic signaling pathway (IMP); cell death (IMP); cellular response to gamma radiation (IMP); ecdysone-mediated induction of salivary gland cell autophagic cell death (IEP); imaginal disc-derived male genitalia morphogenesis (IMP); intrinsic apoptotic signaling pathway in response to DNA damage (IMP); intrinsic apoptotic signaling pathway in response to osmotic stress (TAS); larval central nervous system remodeling (TAS); larval midgut cell programmed cell death (IGI); negative regulation of neuron apoptotic process (IMP); positive regulation of protein ubiquitination (IDA); positive regulation of protein ubiquitination involved in ubiquitin-dependent protein catabolic process (IGI); programmed cell death (IMP); regulation of protein catabolic process (IDA); salivary gland cell autophagic cell death (IGI)
GO component: cytoplasm (TAS); mitochondrial outer membrane (IDA); mitochondrion (IDA)

This is rpr, reaper (Drosophila melanogaster).